Organism: Proteus mirabilis HI4320
Source: RegPrecise 3
Regulator type: Transcription factor
Regulation mode: activator (repressor)
Size: 11 genes in 4 operons
Method: comparative genomics reconstruction; positions are relative to the first gene's start codon

Regulated operons:
- ompW. Site: TACTTATTAATGGGTA at -59 (score 4.9). Genes: ompW (PMI1350): Outer membrane protein W precursor.
- narX-narL. Site: TACTCCCTTTGGAGTA at -73 (score 4.5). Genes: narX (PMI3569): Nitrate/nitrite sensor protein NarX (EC 2.7.3.-); narL (PMI3568): Nitrate/nitrite response regulator protein NarL, LuxR family.
- narK-narG-narH-narJ-narI. Site: TACTCCAAAGGGAGTA at -237 (score 4.8). Genes: narK (PMI3570): Nitrate/nitrite antiporter; narG (PMI3571): Respiratory nitrate reductase, alpha chain (EC 1.7.99.4); narH (PMI3572): Respiratory nitrate reductase, beta chain (EC 1.7.99.4); narJ (PMI3573): Respiratory nitrate reductase, delta chain (EC 1.7.99.4); narI (PMI3574): Respiratory nitrate reductase, gamma chain (EC 1.7.99.4).
- nirB-nirD-cysG. Site: TACTACTTTGGTAGTA at -134 (score 4.1). Genes: nirB (PMI1479): Nitrite reductase large subunit (EC 1.7.1.4); nirD (PMI1478): Nitrite reductase small subunit (EC 1.7.1.4); cysG (PMI1477): Siroheme synthase / Precorrin-2 oxidase (EC 1.3.1.76) / Sirohydrochlorin ferrochelatase (EC 4.99.1.4) / Uroporphyrinogen-III methyltransferase (EC 2.1.1.107).

Regulon: NarP regulon
Biological process: Nitrate and nitrite respiration
Effector: Nitrate; Nitrite
Regulator family: LuxR
Regulator locus tag: PMI1553
Regulog: NarP - Enterobacteriales
